MNXR136327: isopentadecanoyl-lysylphosphatidylglycerol synthesis

Reaction: diphosphate + AMP + Isopentadecanoyllysylphophatidylglycerol = L-lysine + ATP + Diisopentadecanoylphosphatidylglycerol
Not balanced or not checked.
Compounds:
- diphosphate (MNXM11; chebi:33019), HO7P2, charge -3, SMILES [H]OP(=O)([O-])OP(=O)([O-])[O-]
- AMP (MNXM728294; chebi:456215), C10H12N5O7P, charge -2, SMILES NC1=NC=NC2=C1N=CN2[C@@H]1O[C@H](COP(=O)([O-])[O-])[C@@H](O)[C@H]1O
- Isopentadecanoyllysylphophatidylglycerol (MNXM8773; seedM:cpd15788)
- L-lysine (MNXM1364268; chebi:32551), C6H15N2O2, charge 1, SMILES [NH3+]CCCC[C@H]([NH3+])C(=O)[O-]
- ATP (MNXM3; chebi:30616), C10H12N5O13P3, charge -4, SMILES NC1=NC=NC2=C1N=CN2[C@@H]1O[C@H](COP(=O)([O-])OP(=O)([O-])OP(=O)([O-])[O-])[C@@H](O)[C@H]1O
- Diisopentadecanoylphosphatidylglycerol (MNXM5131; seedM:cpd15725)

The same reaction in each source database:
- ModelSEED rxn10331 (isopentadecanoyl-lysylphosphatidylglycerol synthesis): ATP + L-Lysine + Diisopentadecanoylphosphatidylglycerol = PPi + AMP + H+ + Isopentadecanoyllysylphophatidylglycerol
